# (GlcA)1 (GlcN)3 (LIdoA)1 (S)9
KEGG glycan G05684

## Properties
Mass: 1574.3
Composition: (GlcA)1 (GlcN)3 (LIdoA)1 (S)9
